Reaction catalysed:
- chloride + H2O2 + H(+) = hypochlorous acid + H2O
Rhea reactions: chloride + H2O2 + H(+) = hypochlorous acid + H2O (RHEA:28218)
Cofactors recorded on its proteins: Ca(2+) (2), heme b (2)

Swiss-Prot proteins (2 in 2 organisms):
- Homo sapiens (Human): MPO (P05164)
- Mus musculus (Mouse): Mpo (P11247)

This is EC 1.11.2.2, myeloperoxidase.
Other names: MPO; verdoperoxidase
Class: Oxidoreductases (EC 1.-.-.-) > Acting on a peroxide as acceptor (EC 1.11.-.-) > With H2O2 as acceptor, one oxygen atom of which is incorporated into the product (EC 1.11.2.-)
Comments:
- Is present in phagosomes of neutrophils and monocytes, where the hypochlorite produced is strongly bactericidal.
- It differs from EC 1.11.1.10 in its preference for formation of hypochlorite over the chlorination of organic substrates under physiological conditions (pH 5-8).
- Hypochlorite in turn forms a number of antimicrobial products (Cl2, chloramines, hydroxyl radical, singlet oxygen).
- MPO also oxidizes bromide, iodide and thiocyanate.
- In the absence of halides, it oxidizes phenols and has a moderate peroxygenase activity toward styrene.
